Subunit: OAT
Organism: Homo sapiens

Complexes listed under this subunit:
1. OAT x3 [PDB; PDB:1oat, PDB:7ta1, PDB:6oia, PDB:2oat, PDB:6v8d, PDB:1gbn, PDB:7jx9, PDB:7lnm]